Complex: SCTR-VIPR1 complex
Species: Homo sapiens
Database: CORUM
Description: SCTR-VPAC1 and SCTR-VPAC2 receptor hetero-oligomers were unaffected by ligand treatment.
Synonyms: SCTR-VPAC1 complex
Functions: G protein-coupled receptor signaling pathway
Cell line: COS cells
Purification: bioluminescence resonance energy transfer; fluorescent resonance energy transfer
Reference: PMID 16244179

Subunits (2):
- SCTR (secretin receptor): Secretin receptor
- VIPR1 (vasoactive intestinal peptide receptor 1): Vasoactive intestinal polypeptide receptor 1
